MNXR200084: reaction in the MetaNetX namespace

Reaction: 17,18-epoxy-(5Z,8Z,11Z,14Z)-eicosatetraenoate + an oxidized flavin + H2O = (5Z,8Z,11Z,14Z,17Z)-eicosapentaenoate + a reduced flavin + O2
Not balanced or not checked.
Compounds:
- 17,18-epoxy-(5Z,8Z,11Z,14Z)-eicosatetraenoate (MNXM1368188; chebi:76633), C20H29O3, charge -1, SMILES CCC1OC1C/C=C\C/C=C\C/C=C\C/C=C\CCCC(=O)[O-]
- an oxidized flavin (MNXM729100; chebi:60531), C12H8N4O2*, charge -1, SMILES [*]N1C2=CC(C)=C(C)C=C2N=C2C(=O)[N-]C(=O)N=C21
- H2O (WATER; mnx:WATER), H2O, charge 0, SMILES [H]O[H]
- (5Z,8Z,11Z,14Z,17Z)-eicosapentaenoate (MNXM727959; chebi:58562), C20H29O2, charge -1, SMILES CC/C=C\C/C=C\C/C=C\C/C=C\C/C=C\CCCC(=O)[O-]
- a reduced flavin (MNXM728238; chebi:62787), C12H11N4O2*, charge 0, SMILES [*]N1C2=CC(C)=C(C)C=C2NC2=C1NC(=O)NC2=O
- O2 (MNXM735438; chebi:15379), O2, charge 0, SMILES O=O
EC numbers: 1.14.14

The same reaction in each source database:
- MetaCyc RXN-23496: (5Z,8Z,11Z,14Z,17Z)-icosapentaenoate + dioxygen + a reduced [NADPH-hemoprotein reductase] => 17(18)-EpETE + H2O + an oxidized [NADPH-hemoprotein reductase]
